NPAP1
Organism: Homo sapiens
Identifier: Q9NZP6
Protein name: Nuclear pore-associated protein 1

Regulation collected from pathway and interaction resources:
- E2F4 (Transcription factor E2F4) regulates transcription of NPAP1 [HTRIdb; PMID 17531812]

Intercellular roles and location: intracellular